Gadd45b (MGI:MGI:107776)
GO-CAM causal activity model. Organism: Mus musculus.

Annotated activities:
- Gadd45b acts causally upstream of or within negative regulation of protein kinase activity [direct assay: PMID 12124778]
- Gadd45b acts causally upstream of or within regulation of cell cycle [direct assay: PMID 12124778]
- Gadd45b acts causally upstream of or within positive regulation of MAPK cascade [direct assay: PMID 12213961]
- Gadd45b has protein binding; input Ccnb1 [physical interaction: PMID 12124778]
Other statements:
- Gadd45b (located in nucleus) [author statement supported by traceable reference: PMID 12124778]